Cadaverine (cpd01155) in ModelSEED biochemistry

formula C5H16N2, charge 2, mass 104.0; SMILES [NH3+]CCCCC[NH3+]; InChIKey VHRGRCVQAFMJIZ-UHFFFAOYSA-P

Synonyms: 1,5-Diaminopentane; 1,5-Pentanediamine; 1,5-diaminopentane; 1,5-pentanediamine; 1-BioDex; BioDex 1-; Pentamethylenediamine; diaminopentane

KEGG C01672; MetaCyc CADAVERINE; ChEBI 58384; BiGG 15dap

Formed in:
- L-Lysine + H+ => CO2 + Cadaverine (rxn00322, EC 4.1.1.18)
- L-Lysine [outside] + H+ [outside] + Cadaverine [inside] <=> L-Lysine [inside] + H+ [inside] + Cadaverine [outside] (rxn08187)
- Cadaverine [inside] <=> Cadaverine [outside] (rxn08305)
- H+ [outside] + Cadaverine [outside] <=> H+ [inside] + Cadaverine [inside] (rxn27376)
- L-Lysine [outside] + Cadaverine [inside] <=> L-Lysine [inside] + Cadaverine [outside] (rxn29100)
- H2O + acetamide, N-(5-aminopentyl)- <=> Acetate + Cadaverine (rxn53217)
- H+ + D-Lysine => CO2 + Cadaverine (rxn54600)
- H+ [outside] + Cadaverine [inside] <=> H+ [inside] + Cadaverine [outside] (rxn58624)
Consumed in:
- Cadaverine => Piperideine (rxn02605)
- H2O + O2 + Cadaverine => NH3 + H2O2 + 5-Aminopentanal (rxn04571, EC 1.4.3.21)
- S-Adenosylmethioninamine + Cadaverine => H+ + 5-Methylthioadenosine + Aminopropylcadaverine (rxn12049, EC 2.5.1.16)
- Cadaverine => Lupinine (rxn12068)
- Cadaverine <=> Sparteine (rxn12069)
- Cadaverine <=> Lupanine (rxn12071)
- 2-Oxoglutarate + Cadaverine <=> H2O + L-Glutamate + Piperideine (rxn12741)
- O2 + Cadaverine => NH3 + H2O2 + Piperideine (rxn13825)
- 4 Pyruvate + 3 Cadaverine => 3 H2O + 4 L-Alanine + H+ + 17-Oxosparteine (rxn15918)
- Cadaverine + Deaminated-Amine-Donors <=> H2O + H+ + Piperideine + Aminated-Amine-Donors (rxn21158, EC 2.6.1.-)
- O2 + H+ + Cadaverine => H2O + 1-amino-5-hydroxyaminopentane (rxn21294)
- 4 Pyruvate + 3 Cadaverine => 3 H2O + 4 L-Alanine + H+ + Aphylline (rxn25073)
- O2 + Cadaverine + Donor-H2 <=> H2O + H+ + Acceptor + 1-amino-5-hydroxyaminopentane (rxn46965)
- 2-Oxoglutarate + Cadaverine <=> L-Glutamate + 5-Aminopentanal (rxn55096)
- Putrescine + Cadaverine <=> NH3 + N-(4-aminobutyl)-cadaverine (rxn58670)
- NADH + H+ + 4-Aminobutanal + Cadaverine <=> H2O + NAD + N-(4-aminobutyl)-cadaverine (rxn59750)